MAL: pathway-derived functional interactions
Reactome functional interaction network. Organism: Homo sapiens.

- MAL is acted on by [activation] DIAPH1.
- MAL is functionally linked, without direction, to [same complex, shared input] HNF4A.
- MAL is functionally linked, without direction, to [same reaction] MAPK3.